Pathway: L-valine biosynthesis
Organism: Methanococcus vannielii (strain ATCC 35089 / DSM 1224 / JCM 13029 / OCM 148 / SB)

Class: Amino-acid biosynthesis

Sub-pathway: L-valine from pyruvate
Step 2 of 4: Ketol-acid reductoisomerase (NADP(+)), gene ilvC (Mevan_1538), UniProt A6USF9, EC 1.1.1.86
  (2R)-2,3-dihydroxy-3-methylbutanoate + NADP(+) = (2S)-2-acetolactate + NADPH + H(+) [RHEA:22068]
  (2R,3R)-2,3-dihydroxy-3-methylpentanoate + NADP(+) = (S)-2-ethyl-2-hydroxy-3-oxobutanoate + NADPH + H(+) [RHEA:13493]
  Cofactors: Mg(2+)
  Evidence for the pathway: by sequence model
Step 3 of 4: Dihydroxy-acid dehydratase, gene ilvD (Mevan_1329), UniProt A6URV4, EC 4.2.1.9
  (2R)-2,3-dihydroxy-3-methylbutanoate => 3-methyl-2-oxobutanoate + H2O [RHEA:24809]
  (2R,3R)-2,3-dihydroxy-3-methylpentanoate => (S)-3-methyl-2-oxopentanoate + H2O [RHEA:27694]
  Cofactors: [2Fe-2S] cluster, Mg(2+)
  Function: Functions in the biosynthesis of branched-chain amino acids. Catalyzes the dehydration of (2R,3R)-2,3-dihydroxy-3-methylpentanoate (2,3-dihydroxy-3-methylvalerate) into 2-oxo-3-methylpentanoate (2-oxo-3-methylvalerate) and of (2R)-2,3-dihydroxy-3-methylbutanoate (2,3-dihydroxyisovalerate) into 2-oxo-3-methylbutanoate (2-oxoisovalerate), the penultimate precursor to L-isoleucine and L-valine, respectively.
  Evidence for the pathway: by sequence model
